Glycolate biosynthesis in Pseudomonas putida (strain ATCC 47054 / DSM 6125 / CFBP 8728 / NCIMB 11950 / KT2440)

Class: Organic acid metabolism

Sub-pathway: glycolate from 2-phosphoglycolate
Step 1 of 1: Phosphoglycolate phosphatase, gene PP_0416, UniProt Q88QS2, EC 3.1.3.18
  2-phosphoglycolate + H2O = glycolate + phosphate [RHEA:14369]
  Cofactors: Mg(2+)
  Function: Specifically catalyzes the dephosphorylation of 2-phosphoglycolate. Is involved in the dissimilation of the intracellular 2-phosphoglycolate formed during the DNA repair of 3'-phosphoglycolate ends, a major class of DNA lesions induced by oxidative stress.
  Evidence for the pathway: by sequence model
